Text mining of the figure suggests these Homo sapiens genes: IFNG, IL1B, ICAM1, CD40, CD28, BCR, TRADD, TRAF2, RHOB, CDC42, RHOA, RAC1, ROCK1, MAP3K1, RHOH, RAC3

Caption: The possible link to non-canonical pathway is shown on the bottom right. RhoGTPases acting on this pathway are shown in black boxes. Grey boxes indicated regulatory elements for the RhoGTPases, while other regulatory molecules, including extracellular and intracellular molecules are shown in blue. The central regulatory point is the IκBα, but other regulatory points are also shown (see text for details). GEF, guanosine nucleotide exchange factors; GDI, guanosine-nucleotide-dissociation inhibitors. Positive regulation is shown by complete orange arrows and inhibition by broken orange arrows. PKC, protein kinase C; MAPK, mitogen-activated protein kinase; ROS, reactive oxygen species; IL, interleukin; IFN, interferon; ICAM, intercellular cell adhesion molecule; TRADD, tumour necrosis factor receptor type 1-associated DEATH domain protein; RIP, Receptor-interacting serine/threonine-protein kinase; TRAF, TNF receptor-associated factor; ROCK, Rho-associated protein kinase; BCR, B-cell receptor. *, these stimuli have been linked to p65 phosphorylation or non-canonical NFκB at least in certain scenarios.
Paper: Rho protein GTPases and their interactions with NFκB: crossroads of inflammation and matrix biology. Louis Tong, et al. Biosci Rep. 2014;34(3):e00115. PMC4069681, F1
Pathway figure: Rho protein GTPases and their interactions with NFKB: crossroads of inflammation and matrix biology
